CDC42EP2 (Homo sapiens): relations recorded in Comparative Toxicogenomics Database
Gene-to-gene relations here were derived automatically, often by joining two papers through a shared chemical. They need not mean that one gene acts on the other.

CDC42EP2 has its expression controlled by INS [PMID 28628672]; NOG [PMID 27188386]; TGFB1 [PMID 30165855].
CDC42EP2 is affected by 17beta-estradiol [PMID 23019147, 30165855, 31614463]; 3-isobutyl-1-methyl-7H-xanthine [PMID 28628672]; 4,4'-sulfonyldiphenol [PMID 28628672]; Licochalcone B [PMID 33647349]; N(alpha)-methyl-L-tryptophan [PMID 31054353]; N-Nitrosopyrrolidine [PMID 32234424]; Zinc deficiency [PMID 18593933]; benzo[a]pyrene [PMID 27901495, 30157460, 32234424]; beta-naphthoflavone [PMID 19737606]; bisphenol A [PMID 21786754, 30903817, 31601247]; butanal [PMID 26079696]; cadmium atom [PMID 22562489]; copper(II) sulfate [PMID 19549813]; cyclosporin A [PMID 25562108]; dexamethasone [PMID 25047013, 28628672]; dorsomorphin [PMID 27188386]; doxorubicin [PMID 29803840]; formaldehyde [PMID 20655997]; fulvestrant [PMID 31601247]; hydrogen peroxide [PMID 20044591]; indometacin [PMID 28628672]; iron dichloride [PMID 35984750]; lithium chloride [PMID 23527032]; nickel atom [PMID 24768652]; ozone [PMID 35430440].
CDC42EP2 is affected by phenobarbital [PMID 19159669]; phenylmercury acetate [PMID 26272509, 27188386]; silicon dioxide [PMID 25351596]; tert-butyl hydroperoxide [PMID 15336504]; trichostatin A [PMID 28542535]; urethane [PMID 28818685]; valproic acid [PMID 19136453, 21427059, 23179753]; zoledronic acid [PMID 24714768].